Possible Homo sapiens genes, matched automatically to the figure's text: ID2, PDLIM1, UBE2B, MAP3K1, ANGPTL4, EIF2AK3, TXNIP, ID1, MMP14, IHH, VCP, EGR1, HSPA4, SMAD4, VEGFA, IGFBP7, FST, ECE1, EDNRA, AR, TGFBR3, ESR1, CCND2, MCL1, EGR2, KLF10, FOS, INSR, PHIP, PLD1, SERPINH1, TACR3, BTG2, CHRDL1

Caption: STRING-generated interaction network between genes that belongs to the “response to hypoxia”, “response to organic substance”, “response to protein stimulus”, “transforming growth factor β receptor signaling pathway” and “transmembrane receptor protein serine threonine kinase signaling pathway” GO BP terms. The intensity of the edges reflects the strength of interaction score.
Paper: Transcriptomic Pattern of Genes Regulating Protein Response and Status of Mitochondrial Activity Are Related to Oocyte Maturational Competence—A Transcriptomic Study. Błażej Chermuła, et al. Int J Mol Sci. 2019 May;20(9):2238. PMC6539048, F5
Pathway figure: Transcriptomic Pattern of Genes Regulating Protein Response and Status of Mitochondrial Activity Are Related to Oocyte Maturational Competence—A Transcriptomic Study
